UMP biosynthesis via de novo pathway in Granulibacter bethesdensis (strain ATCC BAA-1260 / CGDNIH1)

Class: Pyrimidine metabolism

Sub-pathway: (S)-dihydroorotate from bicarbonate
Step 2 of 3: Aspartate carbamoyltransferase catalytic subunit, gene pyrB (GbCGDNIH1_0809), UniProt Q0BTZ5, EC 2.1.3.2
  carbamoyl phosphate + L-aspartate = N-carbamoyl-L-aspartate + phosphate + H(+) [RHEA:20013]
  Function: Catalyzes the condensation of carbamoyl phosphate and aspartate to form carbamoyl aspartate and inorganic phosphate, the committed step in the de novo pyrimidine nucleotide biosynthesis pathway.
  Evidence for the pathway: by sequence model
